Flecainide
Canis lupus familiaris, Comparative Toxicogenomics Database, MeSH D005424

Effects on cell and tissue processes:
- Flecainide affects regulation of cardiac muscle cell contraction, in Myocytes, Cardiac (PMID 25820236)
- Flecainide results in increased regulation of heart rate, in Heart (PMID 2457760)
